CLCN5 (Homo sapiens): relations recorded in Comparative Toxicogenomics Database
Gene-to-gene relations here were derived automatically, often by joining two papers through a shared chemical. They need not mean that one gene acts on the other.

CLCN5 has its expression controlled by NOG [PMID 27188386].
CLCN5 is affected by 2,3,7,8-tetrachlorodibenzodioxine [PMID 29704546]; 4,4'-sulfonyldiphenol [PMID 31601247]; CH-223191 [PMID 29704546]; FR900359 [PMID 37730182]; N(alpha)-methyl-L-tryptophan [PMID 31054353]; Resveratrol [PMID 23557933]; aflatoxin B1 [PMID 27153756]; all-trans-retinoic acid [PMID 33167477]; amiodarone [PMID 19774075]; benzo[a]pyrene [PMID 19770486, 26238291, 27901495]; bisphenol A [PMID 29275510, 31601247, 32145629, 36232920]; copper(II) sulfate [PMID 19549813]; cyclosporin A [PMID 20106945, 25562108]; dorsomorphin [PMID 27188386]; doxorubicin [PMID 29803840, 30031762]; folic acid [PMID 21867686]; formaldehyde [PMID 23649840]; hydralazine [PMID 17183730]; nickel atom [PMID 25583101]; quercetin [PMID 21632981]; sunitinib [PMID 31533062]; testosterone [PMID 33359661]; trichostatin A [PMID 24935251, 26272509, 27188386]; valproic acid [PMID 17183730, 23179753, 25979313, 26272509, 27188386, 28001369 and 1 more]; vorinostat [PMID 27188386].
CLCN5 is affected by zoledronic acid [PMID 24714768].